Immune Oncology Model (SBML model, repository popellab/SPQSP_PDAC) (part 1 of 5)

Compartments: V_C (size 5); V_P (size 60); V_T (size 1e-06); V_LN (size 1112.65); V_e (size 4e-16); A_e (size 15); A_s (size 900); syn_CD8_C1 (size 37.8); syn_CD8_APC (size 37.8); syn_M_C (size 37.8); V_ID (size 0.0001)

Species
- nCD4 [V_C]: symbol mw8aad56ad_d76d_4c22_959c_68cc3be988b0; initial 3706.9. Number of naive Treg cells in the central compartment
- Treg [V_C]: symbol mw097494c4_d28c_4f24_a4f5_4ca11d2ccbe3; initial 0
- nCD8 [V_C]: symbol mw35d3736e_83c0_43e7_80a2_bde4c5b4e7f5; initial 2274.77. Number of naive CD8 cells in the central compartment
- CD8 [V_C]: symbol mw61e0aede_336a_42b1_a5eb_162d89295605; initial 0. Number of CD8 cells in the central compartment
- aPD1 [V_C]: symbol mw6eca2607_d857_4484_9c2f_46687de6813e; initial 0. Concentration of aPD1 in central compartment
- aPDL1 [V_C]: symbol mw67e2d568_14dc_40da_b815_86ecf71e7b12; initial 0. Concentration of aPDL1 in central compartment
- aCTLA4 [V_C]: symbol mw27060d4b_6ecc_42e7_8e9e_a476a2b1c32b; initial 0. Concentration of aCTLA4 in central compartment
- Th [V_C]: symbol mwab543d11_9127_4416_b543_e1518fe64dc4; initial 0. Number of Th cells in the central compartment
- Cy: symbol mw9a4f9b90_8bbd_4f6f_89ba_ac9d1838f6ae; in V_C; initial 0. Cyclophosphamide for Treg depletion (low-dose immunomodulatory)
- nCD4 [V_P]: symbol mw8fc341f9_e65b_40fb_b2d3_422ea8c6a164; initial 185345. Number of naive Treg cells in the peripheral compartment
- Treg [V_P]: symbol mw30ad2160_f064_4d27_8c9f_2171dbd31a9e; initial 0
- nCD8 [V_P]: symbol mwab44f31c_9b27_46e5_b7ac_cd565f3cb62f; initial 113739. Number of naive CD8 cells in the peripheral compartment
- CD8 [V_P]: symbol mwec1552df_bfeb_4841_96bf_0e3649ca8ece; initial 0. Number of CD8 cells in the peripheral compartment
- aPD1 [V_P]: symbol mw49d7a67b_5529_4e86_8fc3_d349441f5370; initial 0. Concentration of aPD1 in peripheral compartment
- aPDL1 [V_P]: symbol mwa66e1c29_7347_4999_acf2_49c3d891ff30; initial 0. Concentration of aPDL1 in peripheral compartment
- aCTLA4 [V_P]: symbol mw4c0b74f9_2672_4ece_bdbc_fc55c377bd3f; initial 0. Concentration of aCTLA4 in peripheral compartment
- Th [V_P]: symbol mw2c92ab9c_4b7e_4b6b_9407_edcc0c556c5a; initial 0. Number of Th cells in the peripheral compartment
- C_x: symbol mw4dd22cdf_a417_4af3_9fd6_37dbd40c8d22; in V_T; initial 0. Dead cancer cells in the tumour compartment
- CD8_exh: symbol mwb7830bad_c545_4422_961a_95358c52d72f; in V_T; initial 0. Exhausted CD8 effector T cells
- Th_exh: symbol mwea40f9f9_b0c3_4825_abae_d7338e6541d0; in V_T; initial 0. Exhausted CD4 effector T cells
- C1: symbol mwab8dadf3_3dfa_44d7_bfb5_2c29aaf064bb; in V_T; initial 1. Number of cancer cells in tumor
- K: symbol mwc6ba7f9f_ce4a_49b8_9f2b_1ea2bccafebc; in V_T; initial 10300. Tumor carrying capacity (vasculature-dependent)
- VEGF: symbol mw1f613aaa_5f0a_487a_9ed8_fb9bce26bc92; in V_T; initial 0. VEGF concentration in tumor
- Treg [V_T]: symbol mw9690cbad_a7f4_401f_9a76_724ffea4044c; initial 0. Number of Treg cells in the tumor compartment
- CCL5: symbol mwfa71981f_6239_4e1d_81c0_642bfad684c8; in V_T; initial 0. Concentration of CCL5 (RANTES) in the tumor compartment
- CD8 [V_T]: symbol mw8fa360cb_210d_4525_82ca_7f9aed54cfe7; initial 0. Number of CD8 cells in the tumor compartment
- cDC1 [V_T]: symbol mw30106c0b_d801_4f73_92ea_28cb73cf314f; initial 0. Immature cDC1 (CD11c+CD141+BATF3+CD83-, cross-presenting) in tumor
- cDC2 [V_T]: symbol mwa5752fa7_1fae_49fe_8eba_f1b77f54dcc9; initial 0. Immature cDC2 (CD11c+CD1c+IRF4+CD83-, MHC-II presenting) in tumor
- mcDC1 [V_T]: symbol mw4fd04c38_214d_4751_9391_ac8e22c68801; initial 0. Mature cDC1 (CD83+CD80+CD86+CD141+BATF3+, cross-presenting) in tumor
- mcDC2 [V_T]: symbol mw0b220ae1_923b_4dca_a87b_990139231a2d; initial 0. Mature cDC2 (CD83+CD80+CD86+CD1c+IRF4+, MHC-II presenting) in tumor
- P0 [V_T]: symbol mwdbb19705_f788_4769_8df1_e605f9118bb9; initial 1e-18. Concentration of free antigen (P0) in the LN compartment
- P1 [V_T]: symbol mw77892fa9_5d06_41c5_b826_6e528cf48325; initial 1e-18. Concentration of free antigen (P1) in the LN compartment
- aPD1 [V_T]: symbol mwab10759b_dc7c_4ebb_b839_e3140be2b16a; initial 0. Concentration of aPD1 in tumour compartment
- aPDL1 [V_T]: symbol mw25d5ea2f_5018_4db2_b23f_0fa14096423b; initial 0. Concentration of aPDL1 in tumour compartment
- aCTLA4 [V_T]: symbol mw95ec6481_b2fd_4126_905f_4006f2b98c64; initial 0. Concentration of aCTLA4 in tumour compartment
- Th [V_T]: symbol mw875042ce_9ade_47b3_b686_98a0fe176ace; initial 0. Number of Th cells in the tumor compartment
- IFNg: symbol mw9e9e7196_55ee_4ced_8167_c8c816cb8a7d; in V_T; initial 0. IFNg in the tumor compartment
- TGFb: symbol mw192b3dcc_a275_42ef_a52d_17dcfeac2eb8; in V_T; initial 0. TGFb in the tumor compartment
- MDSC: symbol mwb99e57be_7559_4c56_add1_dc6977ba9a69; in V_T; initial 0. Number of MDSCs in the tumour compartment
- NO: symbol mw47028560_5e71_4a5c_90ae_16fb65ccc4ce; in V_T; initial 0. Concentration of NO in the tumor compartment
- ArgI: symbol mwd6d76c86_634d_43db_94d5_21ae3f977577; in V_T; initial 0. Concentration of Arg I in the tumor compartment
- CCL2: symbol mwb34548ca_92c5_4dbd_b30a_3f3161bb3bba; in V_T; initial 0. Concentration of CCL2 in the tumor compartment
- Mac_M1: symbol mwad71774f_ec45_4d29_8d2e_ea2a67e23090; in V_T; initial 0. Number of M1 macrophage in the tumor compartment
- Mac_M2: symbol mwbc771c6a_481f_4951_a591_357028c215e1; in V_T; initial 0. Number of M2 macrophage in the tumor compartment
- IL12: symbol mw73ec1bb6_5146_4ca3_9a36_ba9fdb74d26d; in V_T; initial 0. Concentration of IL-12 in tumor
- IL10: symbol mw52e651ae_8652_4618_ad72_337afb85aa4a; in V_T; initial 0. Concentration of IL-10 in tumor
- qPSC: symbol mw418c58f5_6594_407b_8617_4795b6b925e0; in V_T; initial 0. Quiescent pancreatic stellate cells in tumor compartment. In normal pancreas, PSCs store vitamin A and maintain stromal homeostasis.
- iCAF: symbol mwbb6b65c1_1ef7_4576_8d0a_93015cc6f1c1; in V_T; initial 0. Inflammatory cancer-associated fibroblasts. Secrete IL-6 and CCL5, driving MDSC recruitment and M2 polarization. Driven by tumor-derived IL-1alpha; TGFb antagonizes via IL-1R1 repression.
- myCAF: symbol mw68478ad5_ba76_4cb4_ade9_a0854aad2e20; in V_T; initial 0. Myofibroblastic cancer-associated fibroblasts. Secrete ECM, CXCL12, TGFb, VEGF. Build desmoplastic barrier. Favored by TGFb signaling (Biffi 2019).
- apCAF: symbol mwb5115d77_d125_44a7_b5ad_f59f85fd226d; in V_T; initial 0. Antigen-presenting cancer-associated fibroblasts. Express MHC-II, present tumor antigen tolerogenically -> Treg induction. Rarest subtype ~2-5% of CAFs (Elyada 2019).
- collagen: symbol mw34268814_5fc9_450c_96a2_92fc57397007; in V_T; initial 0. Fibrillar collagen (types I/III) in tumor (total mass in mg). Primary structural ECM component driving desmoplasia. Determines pore size (immune exclusion) and stiffness (mechanotransduction).
- CXCL12: symbol mwb54a671d_8e7f_4da2_a8f1_f205ed7fa89b; in V_T; initial 0. CXCL12/SDF-1 chemokine secreted by iCAFs. Major T cell exclusion mechanism in PDAC via CXCR4 signaling (Elyada 2019, Ogawa 2021).
- IL6: symbol mwb47c66e2_20e0_4131_91c3_5a7c06e4e524; in V_T; initial 0. Interleukin-6 inflammatory cytokine secreted by iCAFs. Promotes MDSC recruitment, M2 polarization, tumor progression.
- IL1: symbol mw0768cbb4_f979_4040_a5f1_03cd457cdd0e; in V_T; initial 0. Interleukin-1alpha in tumor compartment. Tumor-derived; drives iCAF formation via NF-kB/LIF/JAK-STAT3. TGFb antagonizes signaling by downregulating IL-1R1.
- nCD4 [V_LN]: symbol mw83f0ecdc_15bc_47a3_a96e_7d08eede55b6; initial 155.69. Number of naive Treg cells in the lymph node
- aTreg: symbol mw4623e2ff_35b3_496d_b323_d73aa7423ab8; in V_LN; initial 0. Number of activated Treg cells in the lymph node
- Treg [V_LN]: symbol mwcaf1b372_0899_4045_931c_720e7881411a; initial 0. Number of Treg cells in the lymph node compartment
- nCD8 [V_LN]: symbol mw144bc0da_6841_448f_9237_299a89830988; initial 113.739. Number of naive CD8 cells in the lymph node
- aCD8: symbol mw262d18ee_c3b8_4b0f_aec8_43443d45e043; in V_LN; initial 0. Number of activated CD8 cells in the lymph node
- CD8 [V_LN]: symbol mw69280085_35d2_4fa1_866a_8a064bb74a2c; initial 0. Number of CD8 cells in the lymph node compartment
- cDC1 [V_LN]: symbol mwdfbbac25_263b_4a59_a6ce_9bbcc6ea81d0; initial 0. Immature cDC1 (CD11c+CD141+BATF3+CD83-) in lymph node
- cDC2 [V_LN]: symbol mw7504ffef_9529_4118_824b_5cbeea96938f; initial 0. Immature cDC2 (CD11c+CD1c+IRF4+CD83-) in lymph node
- mcDC1 [V_LN]: symbol mw132af25d_97d4_4091_8134_add5ab94f86f; initial 0. Mature cDC1 (CD83+CD80+CD86+CD141+BATF3+CCR7+) in lymph node
- mcDC2 [V_LN]: symbol mw4e2b391b_ca8f_4559_9b1c_cec42037fb87; initial 0. Mature cDC2 (CD83+CD80+CD86+CD1c+IRF4+CCR7+) in lymph node
- aPD1 [V_LN]: symbol mw8a2786b4_b280_4031_b0ab_f3a00bc3e540; initial 0. Concentration of aPD1 in lymph node compartment
- aPDL1 [V_LN]: symbol mw256ef4dc_dc5f_4a0b_9497_be50a7b92f39; initial 0. Concentration of aPDL1 in lymph node compartment
- aCTLA4 [V_LN]: symbol mw3e8f5784_f979_40ac_b89b_c2b37c02ff08; initial 0. Concentration of aCTLA4 in lymph node compartment
- aTh: symbol mwc19782ad_3cd4_4bc0_9c38_7fe4a1b00b0e; in V_LN; initial 0. Number of activated Th cells in the lymph node
- Th [V_LN]: symbol mwb82818c0_7f78_47fd_9d51_4725350fd24e; initial 0. Number of Th cells in the lymph node compartment
- IL2: symbol mwf07a05fc_db5f_4446_9c14_d9fd878fd36a; in V_LN; initial 0.00019. Concentration of IL2 in the lymph node compartment
- P0 [V_e]: symbol mwede9bb1f_b76b_4ebd_a094_cf5fa610e698; initial 1e-18. Concentration of antigen P0 in the APC endosomes
- p0: symbol mw3c670c76_098b_4f89_84b2_95e11d66a749; in V_e; initial 1e-18. Concentration of epitope P0 in the APC endosomes
- P1 [V_e]: symbol mw1ab5c6ee_80ba_4a14_a9fe_2d54244f0b21; initial 1e-18. Concentration of antigen P1 in the APC endosomes
- p1: symbol mwc67b6766_da9c_4ce6_8d0c_aad967ddeaaa; in V_e; initial 1e-18. Concentration of epitope P1 in the APC endosomes
- M1 [A_e]: symbol mw99d26f15_c741_48b9_a299_cda3d534e5d0; initial 2185.79. Amount of MHC per area on the endosomal surface
- M1p0 [A_e]: symbol mw01461ca2_d28f_4964_8c21_bc155977b656; initial 1e-06. Antigen-MHC complex
- M1p1 [A_e]: symbol mw54709a0c_af32_4b23_a4fe_32051cfad8dd; initial 1e-06. Antigen-MHC complex
- M1 [A_s]: symbol mw78c0a287_d6cc_4cb8_b255_558fe7cd903f; initial 1e-06. Amount of MHC per area on the cell surface
- M1p0 [A_s]: symbol mwa74f1d6e_a913_4663_916b_d7024105123d; initial 1e-06. Antigen-MHC complex
- M1p1 [A_s]: symbol mw894762cc_08a7_49aa_81bc_e8e319793de4; initial 1e-06. Antigen-MHC complex
- PD1_PDL1 [syn_CD8_C1]: symbol mwbff967e1_0e06_4010_9cd5_3494aa62ec04; initial 0. concentration of PD1-PDL1 complex
- PD1_PDL2 [syn_CD8_C1]: symbol mwafc85348_c7d8_4bb9_9e69_9989ead983a5; initial 0. concentration of PD1-PDL2 complex
- PD1 [syn_CD8_C1]: symbol mwa2683694_e97c_4d9f_98dc_6734ecd4af74; initial 0. concentration of PD1 in synapse
- PDL1 [syn_CD8_C1]: symbol mwd0c2a24e_4ffe_43e3_a198_df14ad6b8551; initial 0. concentration of PDL1 in synapse
- PDL2 [syn_CD8_C1]: symbol mwa72eb1cc_b8b5_45eb_8e2f_673c808204e7; initial 0. concentration of PDL2 in synapse
- PD1_aPD1 [syn_CD8_C1]: symbol mw8061caa6_3b1b_43e5_8d07_fc8a220e82d1; initial 0. concentration of PD1-aPD1 complex
- PD1_aPD1_PD1 [syn_CD8_C1]: symbol mw99e3ce77_6a77_448c_aa5a_7b118d7f5b7b; initial 0. concentration of PD1-aPD1-PD1 complex
- PDL1_aPDL1 [syn_CD8_C1]: symbol mw1096e8e8_29f7_40a2_ae6f_f909f5295871; initial 0. concentration of PDL1-aPDL1 complex
- PDL1_aPDL1_PDL1 [syn_CD8_C1]: symbol mw5db55058_92d8_416d_ad9f_e9696581f90d; initial 0. concentration of PDL1-aPDL1-PDL1 complex
- TPDL1 [syn_CD8_C1]: symbol mw65980ed5_c4b6_4ae4_9508_a954a4631c64; initial 0. concentration of PDL1 in synapse of T cell
- TPDL1_aPDL1 [syn_CD8_C1]: symbol mw1470e374_a116_4cbd_a3ba_4a4924b8f3c8; initial 0. concentration of TPDL1-aPDL1 complex
- TPDL1_aPDL1_TPDL1 [syn_CD8_C1]: symbol mw0879dc16_ed29_4851_aa02_95954b89add7; initial 0. concentration of TPDL1-aPDL1-TPDL1 complex
- CD28_CD80 [syn_CD8_C1]: symbol mwed6b78f9_9368_4dda_922b_56e020a1c819; initial 0. concentration of CD28-CD80 complex
- CD28_CD80_CD28 [syn_CD8_C1]: symbol mw5e3f4c22_422c_4997_98cc_6b90e324d188; initial 0. concentration of CD28-CD80-CD28 complex
- CD28_CD86 [syn_CD8_C1]: symbol mw033665b8_e01b_4243_b0f4_8e9412261173; initial 0. concentration of CD28-CD86 complex
- CD80_CTLA4 [syn_CD8_C1]: symbol mw82a69892_e674_48d5_9f01_57d1e5b8d502; initial 0. concentration of CD80-CTLA4 complex
- CD80_CTLA4_CD80 [syn_CD8_C1]: symbol mwf55139ac_d814_4174_9c1a_382b339c2c62; initial 0. concentration of CD80-CTLA4-CD80 complex
- CTLA4_CD80_CTLA4 [syn_CD8_C1]: symbol mw760d1471_b346_42e7_8826_7185d6f09dca; initial 0. concentration of CTLA4-CD80-CTLA4 complex
- CD80_CTLA4_CD80_CTLA4 [syn_CD8_C1]: symbol mw7fdad688_6f6d_43da_a6c4_b20d8865924b; initial 0. concentration of CD80-CTLA4-CD80-CTLA4 complex
- CD86_CTLA4 [syn_CD8_C1]: symbol mwa0cdf4ca_3801_44aa_b046_036240ca755f; initial 0. concentration of CD86-CTLA4 complex
- CD86_CTLA4_CD86 [syn_CD8_C1]: symbol mweb92825a_dd17_4a7e_9750_75a3d112d254; initial 0. concentration of CD86-CTLA4-CD86 complex
- PDL1_CD80 [syn_CD8_C1]: symbol mw0f2b5636_a526_43f5_ac65_6e5e6cad92db; initial 0. concentration of PDL1-CD80 complex
- PDL1_CD80_CD28 [syn_CD8_C1]: symbol mw27f92b02_13b8_48a1_ae40_e2fab712c302; initial 0. concentration of PDL1-CD80-CD28 complex
- PDL1_CD80_CTLA4 [syn_CD8_C1]: symbol mwcf7036b3_dc4d_4c55_89b8_7d555c7dbeb1; initial 0. concentration of PDL1-CD80-CTLA4 complex
- CD28 [syn_CD8_C1]: symbol mw34901db4_0557_4487_9e6c_5194bd869caa; initial 0. concentration of CD28 in synapse
- CTLA4 [syn_CD8_C1]: symbol mw11a18877_08b6_4fb2_823c_eb49cf7e5595; initial 0. concentration of CTLA4 in synapse
- CD80 [syn_CD8_C1]: symbol mw11d94059_617f_47ec_adc4_54f535e43e25; initial 0. concentration of CD80 dimer in synapse
- CD80m [syn_CD8_C1]: symbol mw4518bf6a_d59b_4edb_bf84_6bbfc7c1c8d0; initial 0. concentration of CD80 monomer in synapse
- CD86 [syn_CD8_C1]: symbol mw3dd9fae8_a65e_4498_80e1_906b69af7916; initial 0. concentration of CD86 in synapse
- CTLA4_aCTLA4 [syn_CD8_C1]: symbol mw1f07089e_0e0b_4169_92ac_9e548298b487; initial 0. concentration of CTLA4-aCTLA4 complex
- CTLA4_aCTLA4_CTLA4 [syn_CD8_C1]: symbol mwa88afd7c_40c1_4bd6_bb52_2cf80e0b2da9; initial 0. concentration of CTLA4-aCTLA4-CTLA4 complex
- PD1_PDL1 [syn_CD8_APC]: symbol mw37c0f1b9_3e07_4bf7_b033_9b19c9d178aa; initial 0. concentration of PD1-PDL1 complex
- PD1_PDL2 [syn_CD8_APC]: symbol mw2c06b459_fbd9_42e8_92a9_fb10a06c1f01; initial 0. concentration of PD1-PDL2 complex
- PD1 [syn_CD8_APC]: symbol mw32bebd0e_6f05_4d70_b847_d7c7a19ce970; initial 0. concentration of PD1 in synapse
- PDL1 [syn_CD8_APC]: symbol mwb519daae_b4ca_4a41_81a1_c5848f124209; initial 0. concentration of PDL1 in synapse
- PDL2 [syn_CD8_APC]: symbol mw6a61878a_2ccf_4887_8e3c_c9a0e3c56a7b; initial 0. concentration of PDL2 in synapse
- PD1_aPD1 [syn_CD8_APC]: symbol mw192f800e_5e86_4b5a_a781_a2574cf0c87d; initial 0. concentration of PD1-aPD1 complex
- PD1_aPD1_PD1 [syn_CD8_APC]: symbol mw57776cc6_a2e3_40eb_b6ab_cea0f57ca259; initial 0. concentration of PD1-aPD1-PD1 complex
- PDL1_aPDL1 [syn_CD8_APC]: symbol mw909c72df_3fc9_4fa4_a490_46e77becbd45; initial 0. concentration of PDL1-aPDL1 complex
- PDL1_aPDL1_PDL1 [syn_CD8_APC]: symbol mw8161a039_0d54_4afd_81be_3b8a04991b63; initial 0. concentration of PDL1-aPDL1-PDL1 complex
- TPDL1 [syn_CD8_APC]: symbol mwcc265430_9207_4128_8c60_b714eb73e5a2; initial 0. concentration of PDL1 in synapse of T cell
- TPDL1_aPDL1 [syn_CD8_APC]: symbol mwbd17af01_28aa_45de_8c96_97c235a662d4; initial 0. concentration of TPDL1-aPDL1 complex
- TPDL1_aPDL1_TPDL1 [syn_CD8_APC]: symbol mw783e7791_dc4e_4b3e_8ec3_af1edc2c4e62; initial 0. concentration of TPDL1-aPDL1-TPDL1 complex
- CD28_CD80 [syn_CD8_APC]: symbol mwd5b5bcad_f801_4e57_a528_4875e5ac0b76; initial 0. concentration of CD28-CD80 complex
- CD28_CD80_CD28 [syn_CD8_APC]: symbol mw1ebaa61e_5fc7_415e_8313_4b6777f83f48; initial 0. concentration of CD28-CD80-CD28 complex
- CD28_CD86 [syn_CD8_APC]: symbol mwa4f13586_3807_4dcf_8225_167e35a292f3; initial 0. concentration of CD28-CD86 complex
- CD80_CTLA4 [syn_CD8_APC]: symbol mw4c32b92f_2a39_4e69_b6c8_802475bee065; initial 0. concentration of CD80-CTLA4 complex
- CD80_CTLA4_CD80 [syn_CD8_APC]: symbol mw46e39a6f_9ba4_4c28_8886_18416c456c7a; initial 0. concentration of CD80-CTLA4-CD80 complex
- CTLA4_CD80_CTLA4 [syn_CD8_APC]: symbol mw12934126_0800_49c0_a6c3_012a0d6ad670; initial 0. concentration of CTLA4-CD80-CTLA4 complex
- CD80_CTLA4_CD80_CTLA4 [syn_CD8_APC]: symbol mw07cfc423_1e7d_4b55_8a98_d6afa63b7317; initial 0. concentration of CD80-CTLA4-CD80-CTLA4 complex
- CD86_CTLA4 [syn_CD8_APC]: symbol mweb2825de_c048_4b4a_ada8_78ebbe65b0b6; initial 0. concentration of CD86-CTLA4 complex
- CD86_CTLA4_CD86 [syn_CD8_APC]: symbol mwee75a2ff_c773_4464_bb26_140fe49a10d0; initial 0. concentration of CD86-CTLA4-CD86 complex
- PDL1_CD80 [syn_CD8_APC]: symbol mwb5bb9e67_f246_4078_8cfa_588d600f5fa5; initial 0. concentration of PDL1-CD80 complex
- PDL1_CD80_CD28 [syn_CD8_APC]: symbol mw10c1c2a9_9b57_4076_972f_c0b1b3624f68; initial 0. concentration of PDL1-CD80-CD28 complex
- PDL1_CD80_CTLA4 [syn_CD8_APC]: symbol mw765e376f_7f06_4d13_916f_f5a7c8932fdc; initial 0. concentration of PDL1-CD80-CTLA4 complex
- CD28 [syn_CD8_APC]: symbol mwfcab1f4a_095f_4405_a770_0abafb660d55; initial 0. concentration of CD28 in synapse
- CTLA4 [syn_CD8_APC]: symbol mwf94f8291_07a0_401d_8501_b024f33d3c56; initial 0. concentration of CTLA4 in synapse
- CD80 [syn_CD8_APC]: symbol mwee2646d9_6909_47c6_927f_86dfa65f7dfe; initial 0. concentration of CD80 dimer in synapse
- CD80m [syn_CD8_APC]: symbol mw0f36a417_f484_4767_8ab8_aee2cbb08852; initial 0. concentration of CD80 monomer in synapse
- CD86 [syn_CD8_APC]: symbol mw4af0972f_ec4a_4f66_849d_e65c2d92f830; initial 0. concentration of CD86 in synapse
- CTLA4_aCTLA4 [syn_CD8_APC]: symbol mw0e6f7ee0_7b21_4c8c_bfd6_2161932109f9; initial 0. concentration of CTLA4-aCTLA4 complex
- CTLA4_aCTLA4_CTLA4 [syn_CD8_APC]: symbol mw35f74ae1_1ff1_4876_9214_26237b6cb244; initial 0. concentration of CTLA4-aCTLA4-CTLA4 complex
- CD47: symbol mw9df56b71_f00d_4eff_a76d_dacfa4e4af22; in syn_M_C; initial 600
- SIRPa: symbol mwa0d46900_c85d_46ff_9c50_5eeb4047e089; in syn_M_C; initial 100
- CD47_SIRPa: symbol mw06c1cea7_0a2b_4836_b320_e34a380f6482; in syn_M_C; initial 0. concentration CD47-SIRPa complex in synapse
- PDL1_total: symbol mw8889d654_5926_4ec7_8de8_822b10423af3; in syn_M_C; initial 0. concentration of bound and unbound PDL1 molecules
- PDL2_total: symbol mwdeab27ec_d4c0_4596_b92f_d44ef37a5840; in syn_M_C; initial 0. concentration of bound and unbound PDL2 molecules
- PD1_PDL1 [syn_M_C]: symbol mw5f74b3e2_4986_461e_ba96_2f5a12cd335f; initial 0. concentration of PD1-PDL1 complex
- PD1_PDL2 [syn_M_C]: symbol mw7a945dd7_aa46_4538_b88a_8c3d88b53da4; initial 0. concentration of PD1-PDL2 complex
- PD1 [syn_M_C]: symbol mwe66d80e4_1646_46ef_9aa5_c8d56fde6bf7; initial 0. concentration of PD1 in synapse
- PDL1 [syn_M_C]: symbol mwfd81aad4_9a6b_4270_81f4_689058e4e988; initial 0. concentration of PDL1 in synapse
- PDL2 [syn_M_C]: symbol mwfe72d67d_78d3_4d19_808f_e472d50f9377; initial 0. concentration of PDL2 in synapse
- PD1_aPD1 [syn_M_C]: symbol mwe4e4f4b5_89e5_4211_bfb5_96f862aa3f6a; initial 0. concentration of PD1-aPD1 complex
- PD1_aPD1_PD1 [syn_M_C]: symbol mw01da161f_aa2a_4cac_ae7e_63b20b71a8ed; initial 0. concentration of PD1-aPD1-PD1 complex
- PDL1_aPDL1 [syn_M_C]: symbol mw4f4e15d6_95b9_479e_ba0c_fa02e4679fb2; initial 0. concentration of PDL1-aPDL1 complex
- PDL1_aPDL1_PDL1 [syn_M_C]: symbol mw485af8aa_b47f_4f6e_a086_aae30a186151; initial 0. concentration of PDL1-aPDL1-PDL1 complex
- PDL1_CD80 [syn_M_C]: symbol mwe07ecbd2_0ed2_4966_a4af_628953ae22c9; initial 0. concentration of PDL1-CD80 complex
- CD80 [syn_M_C]: symbol mwecd1bade_ce29_46cf_92e3_3ae4f556dd6d; initial 0. concentration of CD80 in synapse
- CD80m [syn_M_C]: symbol mw9e9573cc_aeb2_4459_893e_628c5d8cb1f5; initial 0. concentration of CD80 monomer in synapse
- GVAX_cells: symbol mw8b01bc6f_a706_4a98_964a_5585ba90d440; in V_ID; initial 0. GVAX vaccine cells at intradermal injection site
- APC: symbol mw216a640f_b734_4bfa_84b5_334635aa28bc; in V_ID; initial 0. Naive APCs recruited to injection site
- mAPC: symbol mwe9c540a2_e0d5_4a45_ad78_c953630eb25f; in V_ID; initial 0. Mature APCs with antigen at injection site
- GMCSF: symbol mw15b4765c_b14f_4c51_8ad5_563b2b91848d; in V_ID; initial 0. GM-CSF amount at injection site
- P1_GVAX: symbol mwa491a1f2_55f2_49e6_9eae_1bba14d24e69; in V_ID; initial 0. GVAX-derived antigen at injection site

Reactions
1. Reaction_1: C_x => (nothing)
   rate = mwb3dd83cd_ad8b_4300_8abc_29e2f2b24bdb * mw4dd22cdf_a417_4af3_9fd6_37dbd40c8d22
   Clearance of dead cancer cells from tumor
2. Reaction_2: CD8_exh => (nothing)
   rate = mwb3dd83cd_ad8b_4300_8abc_29e2f2b24bdb * mwb7830bad_c545_4422_961a_95358c52d72f
   Clearance of exhausted CD8 T cells from tumor
3. Reaction_3: Th_exh => (nothing)
   rate = mwb3dd83cd_ad8b_4300_8abc_29e2f2b24bdb * mwea40f9f9_b0c3_4825_abae_d7338e6541d0
   Clearance of exhausted CD4 T cells from tumor
4. Reaction_4: (nothing) => C1
   rate = mwee99764d_f996_4618_a91c_25356b54f12b * mwab8dadf3_3dfa_44d7_bfb5_2c29aaf064bb * ln(max(mwd7ff11df_7c95_422b_b39f_573d9324b435 / (mwfd92a8b0_f762_4e3b_9a8a_7367e781ebfb + mwe7f2e53f_c49e_4b2f_b40f_f806f16081e6), 1))
   Tumor cell growth
5. Reaction_5: C1 => C_x
   rate = mwab73ef0e_13fb_433e_bee8_dae70b4e7829 * mwab8dadf3_3dfa_44d7_bfb5_2c29aaf064bb
   Tumor cell death
6. Reaction_6: (nothing) => VEGF
   rate = mwb6fd5d50_eeab_44da_ab13_d2a8d989660e * mwfd92a8b0_f762_4e3b_9a8a_7367e781ebfb
   VEGF secretion by cancer cells
7. Reaction_7: VEGF => (nothing)
   rate = mw0ccef6a6_db50_40a9_a996_66e82c8fd4a5 * mw1f613aaa_5f0a_487a_9ed8_fb9bce26bc92 * mw95489b1c_3189_4a37_8fd8_00886719783b
   VEGF degradation
8. Reaction_8: (nothing) => K
   rate = mwc14ef18f_0f85_426b_b576_52ec3d699889 * mwfd92a8b0_f762_4e3b_9a8a_7367e781ebfb * mw1f613aaa_5f0a_487a_9ed8_fb9bce26bc92 / (mw1f613aaa_5f0a_487a_9ed8_fb9bce26bc92 + mw4a8315f9_cfce_42c4_b312_5f0e8c191631)
   Vascular growth
9. Reaction_9: K => (nothing)
   rate = mw94c787c1_fdb5_4505_ae2d_899da28e2d15 * mwc6ba7f9f_ce4a_49b8_9f2b_1ea2bccafebc * (max(mwfd92a8b0_f762_4e3b_9a8a_7367e781ebfb, 0) / mwe7f2e53f_c49e_4b2f_b40f_f806f16081e6 * 2.57e-06)^(2 / 3)
   Vascular inhibition
10. Reaction_10: (nothing) => nCD4 [V_C]
   rate = mwe9b53ba1_ab77_4849_85b9_12b32539745f / mw07b478a6_3808_4958_85fe_0699a15e9967
   Thymic output of naive T cell to blood
11. Reaction_11: (nothing) => nCD4 [V_P]
   rate = mw4e3ba0fd_d5da_4308_a601_fe6784eae1c7 / mw07b478a6_3808_4958_85fe_0699a15e9967 * mw8fc341f9_e65b_40fb_b2d3_422ea8c6a164 / (mw8249c08b_b0bd_4f15_857d_8b050dd503d0 / mw07b478a6_3808_4958_85fe_0699a15e9967 + mw8fc341f9_e65b_40fb_b2d3_422ea8c6a164)
   Naive T cell proliferation in the peripheral compartment
12. Reaction_12: (nothing) => nCD4 [V_LN]
   rate = mw4e3ba0fd_d5da_4308_a601_fe6784eae1c7 / mw07b478a6_3808_4958_85fe_0699a15e9967 * mw83f0ecdc_15bc_47a3_a96e_7d08eede55b6 / (mw8249c08b_b0bd_4f15_857d_8b050dd503d0 / mw07b478a6_3808_4958_85fe_0699a15e9967 + mw83f0ecdc_15bc_47a3_a96e_7d08eede55b6)
   Naive T cell proliferation in the TDLN compartment
13. Reaction_13: nCD4 [V_P] => (nothing)
   rate = mw22fb5723_6b98_4185_a778_fcd8c8c4feb6 * mw8fc341f9_e65b_40fb_b2d3_422ea8c6a164
   Naive T cell death in the peripheral compartment
14. Reaction_14: nCD4 [V_C] => (nothing)
   rate = mw22fb5723_6b98_4185_a778_fcd8c8c4feb6 * mw8aad56ad_d76d_4c22_959c_68cc3be988b0
   Naive T cell death in the central compartment
15. Reaction_15: nCD4 [V_LN] => (nothing)
   rate = mw22fb5723_6b98_4185_a778_fcd8c8c4feb6 * mw83f0ecdc_15bc_47a3_a96e_7d08eede55b6
   Naive T cell death in the TDLN compartment
16. Reaction_16: nCD4 [V_C] => nCD4 [V_P]
   rate = mwa658328d_416c_4f53_8b12_387b940ba173 * mw8aad56ad_d76d_4c22_959c_68cc3be988b0
   Naive T cell entry into the peripheral compartment
17. Reaction_17: nCD4 [V_P] => nCD4 [V_C]
   rate = mwc561d96b_2717_47d6_83ea_a49c0ddc7f10 * mw8fc341f9_e65b_40fb_b2d3_422ea8c6a164
   Naive T cell exit from the peripheral compartment
18. Reaction_18: nCD4 [V_C] => nCD4 [V_LN]
   rate = mwbe8e3a2b_2bba_42d9_83d6_444a0da73b41 * mw8aad56ad_d76d_4c22_959c_68cc3be988b0
   Naive T cell entry into the lymph node
19. Reaction_19: nCD4 [V_LN] => nCD4 [V_C]
   rate = mw4ae541b6_406d_4f67_83ba_1b528cd3dfa2 * mw83f0ecdc_15bc_47a3_a96e_7d08eede55b6
   Naive T cell exit from the lymph node
20. Reaction_20: nCD4 [V_LN] => (nothing)
   rate = (1 - mw74addda9_c0e0_4530_85ac_022290606e09) * mw68424fd3_94b1_4ba0_bfde_b8da1931b19f * mw4775607b_e255_4a79_b5f0_094b6da40ae6 * mw5f954167_2b5c_48da_bd37_20af5ffce03f * mw83f0ecdc_15bc_47a3_a96e_7d08eede55b6
   Naive T cell activation (antigen-dependent)
21. Reaction_21: (nothing) => aTreg
   rate = (1 - mw74addda9_c0e0_4530_85ac_022290606e09) * mw68424fd3_94b1_4ba0_bfde_b8da1931b19f * mw4775607b_e255_4a79_b5f0_094b6da40ae6 * mw5f954167_2b5c_48da_bd37_20af5ffce03f * mw83f0ecdc_15bc_47a3_a96e_7d08eede55b6 * mw38f8dbcd_4391_43f3_9d1d_abbd112e6f7a
   Naive T cell activation (antigen-dependent)
22. Reaction_22: nCD4 [V_LN] => (nothing)
   rate = mw74addda9_c0e0_4530_85ac_022290606e09 * mw68424fd3_94b1_4ba0_bfde_b8da1931b19f * mw4775607b_e255_4a79_b5f0_094b6da40ae6 * mw83f0ecdc_15bc_47a3_a96e_7d08eede55b6
   Constitutive Treg activation (antigen-independent)
23. Reaction_23: (nothing) => aTreg
   rate = mw74addda9_c0e0_4530_85ac_022290606e09 * mw68424fd3_94b1_4ba0_bfde_b8da1931b19f * mw4775607b_e255_4a79_b5f0_094b6da40ae6 * mw83f0ecdc_15bc_47a3_a96e_7d08eede55b6 * mw38f8dbcd_4391_43f3_9d1d_abbd112e6f7a
   Constitutive Treg activation (antigen-independent)
24. Reaction_24: aTreg => (nothing)
   rate = mwac6e4ddc_e789_48bd_8f57_d5f2520b052e * mw4623e2ff_35b3_496d_b323_d73aa7423ab8
   aTreg cell proliferation
25. Reaction_25: (nothing) => Treg [V_LN]
   rate = mwac6e4ddc_e789_48bd_8f57_d5f2520b052e * mw4623e2ff_35b3_496d_b323_d73aa7423ab8
   aTreg cell proliferation
26. Reaction_26: Treg [V_C] => (nothing)
   rate = mwfff2a82c_ed13_43ae_a46d_4b420383cac1 * mw097494c4_d28c_4f24_a4f5_4ca11d2ccbe3
   T cell death in the central compartment
27. Reaction_27: Treg [V_P] => (nothing)
   rate = mwfff2a82c_ed13_43ae_a46d_4b420383cac1 * mw30ad2160_f064_4d27_8c9f_2171dbd31a9e
   T cell death in the peripheral compartment
28. Reaction_28: Treg [V_LN] => (nothing)
   rate = mwfff2a82c_ed13_43ae_a46d_4b420383cac1 * mwcaf1b372_0899_4045_931c_720e7881411a
   T cell death in the lymph node compartment
29. Reaction_29: Treg [V_T] => (nothing)
   rate = mwfff2a82c_ed13_43ae_a46d_4b420383cac1 * mw9690cbad_a7f4_401f_9a76_724ffea4044c
   T cell death in the tumor compartment
30. Reaction_30: Treg [V_T] => (nothing)
   rate = (1 - mw74addda9_c0e0_4530_85ac_022290606e09) * mwb3dd83cd_ad8b_4300_8abc_29e2f2b24bdb * mw9690cbad_a7f4_401f_9a76_724ffea4044c * mw30c4e374_00ca_488f_a3ec_6a5da6b6cdf4 / (mwfd92a8b0_f762_4e3b_9a8a_7367e781ebfb^2 + mw30c4e374_00ca_488f_a3ec_6a5da6b6cdf4)
   Induced Treg clearance upon antigen clearance (nTregs persist)
31. Reaction_31: (nothing) => Treg [V_T]
   rate = mw749ee62b_e156_4eaf_b193_765e651c525b * mw9690cbad_a7f4_401f_9a76_724ffea4044c * (1 - mw9690cbad_a7f4_401f_9a76_724ffea4044c / (mwdcd0dd84_0034_4841_bacb_ab39edcbe281 * mw95489b1c_3189_4a37_8fd8_00886719783b + mwe7f2e53f_c49e_4b2f_b40f_f806f16081e6))
   Tumor-local Treg proliferation, logistic on baseline carrying capacity rho_Treg_max*V_T. The apCAF-driven additive cap (rho_Treg_apCAF_extra*H_apCAF) was retired 2026-05-01 after a counterfactual SBI showed the data prefers it off (Treg fits improve, cd4_helper drops out of LIKELY_MISSPECIFIED, D²_post/D²_prior improves). Direct Th→Treg conversion via apCAF (k_apCAF_Treg, in fibroblast_module_enhanced) remains as the residual apCAF→Treg coupling.
32. Reaction_32: Treg [V_C] => Treg [V_P]
   rate = mw2c495663_9631_40b8_a644_e88bf90e50ee * mw097494c4_d28c_4f24_a4f5_4ca11d2ccbe3
   T cell transport into the peripheral compartment
33. Reaction_33: Treg [V_P] => Treg [V_C]
   rate = mwda25051c_0136_42bb_8385_7e860e33a8fa * mw30ad2160_f064_4d27_8c9f_2171dbd31a9e
   T cell transport out of the peripheral compartment
34. Reaction_34: Treg [V_C] => Treg [V_T]
   rate = mw823d725e_37b6_4ff9_8c38_0494a098ca5d * mw95489b1c_3189_4a37_8fd8_00886719783b * mw097494c4_d28c_4f24_a4f5_4ca11d2ccbe3 * mwfd92a8b0_f762_4e3b_9a8a_7367e781ebfb^2 / (mwfd92a8b0_f762_4e3b_9a8a_7367e781ebfb^2 + mw30c4e374_00ca_488f_a3ec_6a5da6b6cdf4)
   T cell transport into the tumor compartment
35. Reaction_35: Treg [V_LN] => Treg [V_C]
   rate = mw037fe258_c128_4e34_8f02_0e9be790280f * mwcaf1b372_0899_4045_931c_720e7881411a
   T cell transport out of the lymph node compartment
36. Reaction_36: (nothing) => CCL5
   rate = mwf0bb1134_ded8_4bde_88c4_efed73383417 * mwfd92a8b0_f762_4e3b_9a8a_7367e781ebfb
   CCL5 secretion by PDAC cancer cells (FOXP3-driven)
37. Reaction_37: CCL5 => (nothing)
   rate = mwc901879e_2f1d_4d60_a088_7868a13da409 * mwfa71981f_6239_4e1d_81c0_642bfad684c8 * mw95489b1c_3189_4a37_8fd8_00886719783b
   CCL5 degradation in tumor compartment
38. Reaction_38: Treg [V_C] => Treg [V_T]
   rate = mw39e117ef_b02e_4791_a2a0_fe4ff9116d46 * mw95489b1c_3189_4a37_8fd8_00886719783b * mw097494c4_d28c_4f24_a4f5_4ca11d2ccbe3 * mw545cf1c3_2778_4e88_9eb1_e9ec213715fe
   CCR5-dependent Treg recruitment to tumor (CCL5-mediated, selective for Tregs)
39. Reaction_39: (nothing) => nCD8 [V_C]
   rate = mw09c7ed1e_667c_4b93_b848_27231be8cf00 / mw10a600dc_78fb_47d3_956c_b2e305fb9128
   Thymic output of naive T cell to blood
40. Reaction_40: (nothing) => nCD8 [V_P]
   rate = mw7529ebd5_17c6_4ea3_ab22_0a7bc3fc62ca / mw10a600dc_78fb_47d3_956c_b2e305fb9128 * mwab44f31c_9b27_46e5_b7ac_cd565f3cb62f / (mwd4eb2f10_fdf0_4b67_a4cf_9e55ba8f58cb / mw10a600dc_78fb_47d3_956c_b2e305fb9128 + mwab44f31c_9b27_46e5_b7ac_cd565f3cb62f)
   Naive T cell proliferation in the peripheral compartment
41. Reaction_41: (nothing) => nCD8 [V_LN]
   rate = mw7529ebd5_17c6_4ea3_ab22_0a7bc3fc62ca / mw10a600dc_78fb_47d3_956c_b2e305fb9128 * mw144bc0da_6841_448f_9237_299a89830988 / (mwd4eb2f10_fdf0_4b67_a4cf_9e55ba8f58cb / mw10a600dc_78fb_47d3_956c_b2e305fb9128 + mw144bc0da_6841_448f_9237_299a89830988)
   Naive T cell proliferation in the TDLN compartment